Caption: Hypothetical diagram showing dopaminergic and adenosinergic mechanisms inducing bladder dysfunction in Parkinson’s disease (PD). The micturition reflex is controlled by the spinobulbospinal pathway passing through the PAG in the midbrain and the PMC in the pons. This neural circuit is under the control of higher centers including the striatum and the cortex region. A. Under normal conditions (Intact), tonic firing (+) of dopaminergic neurons in the SN activates dopamine D1 receptors expressed on GABAergic inhibitory neurons in the striatum to induce tonic GABAergic (−) inhibition of the micturition reflex at the level of the PAG. At the same time, D1 receptor stimulation suppresses the activity of adenosinergic neurons, which exert an excitatory effect on micturition via adenosine A2A receptors [Adenosine A2A (+)]. B. In PD, dopaminergic neurons in the SN are lost (lesion), leading to the loss of dopamine D1 receptor activation [D1 (loss of activation)], which results in reduced activation of inhibitory GABAergic neurons in the striatum [GABA (loss of inhibition)]. At the same time, reduced D1 receptor stimulation enhances the adenosinergic mechanism to stimulate adenosine A2A receptors [Adenosine A2A (++)], leading to facilitation of the spinobulbospinal pathway controlling the micturition reflex (activity). Administration of dopamine D1 receptor agonists (D1 agonist) can restore the GABAergic nerve activity and suppress A2A receptor-mediated activation to reduce bladder overactivity in PD. Also, administration of adenosine A2A receptor antagonists (A2A antagonist) can suppress A2A receptor-mediated activation of the micturition reflex to reduce bladder overactivity in PD. Dopamine D2 receptors [D2 (+)] expressed in the spinal cord enhance the micturition reflex. Abbreviations: dopamine D1 receptor (D1); dopamine D2 receptor (D2); gamma-aminobutyric acid (GABA); periaqueductal gray (PAG); pontine micturition center (PMC); substantia nigra pars compacta (SN).
Paper: Neural Control of the Lower Urinary Tract. William C. de Groat, et al. Compr Physiol. ;5(1):327-396. PMC4480926, F24
Pathway figure: Hypothetical diagram showing dopaminergic and adenosinergic mechanisms inducing bladder dysfunction in Parkinson’s disease (PD)
